Organism: Homo sapiens

Regulation collected from pathway and interaction resources:
1. CCL27 (C-C motif chemokine 27) activates [this gene product] [CellCall, CellChatDB, CellPhoneDB, CellTalkDB, DIP, DLRP, Fantom5, Guide2Pharma, HINT, HPMR, HPRD, ICELLNET, KEGG, Kirouac2010, Ramilowski2015, STRING, Wang, connectomeDB2020, iTALK, scConnect; PMID 11821900, 10725697, 12718728, 10781587, 22633458]
2. CCL28 (C-C motif chemokine 28) activates [this gene product] [CellCall, CellChatDB, CellPhoneDB, CellTalkDB, EMBRACE, Fantom5, Guide2Pharma, HPMR, HPRD, ICELLNET, KEGG, Ramilowski2015, Wang, connectomeDB2020, iTALK, scConnect; PMID 10781587, 10975800, 22633458, 11]
3. CCL2 (C-C motif chemokine 2) activates [this gene product] [CellCall, CellTalkDB, Cellinker, Fantom5, HINT, HPRD, Ramilowski2015, Wang, connectomeDB2020, iTALK; PMID 10706668, 9364936, 107]
4. CCL7 (C-C motif chemokine 7) activates [this gene product] [CellCall, CellTalkDB, Cellinker, EMBRACE, Fantom5, HPRD, Ramilowski2015, Wang, connectomeDB2020, iTALK; PMID 9364936, 10706668]
5. CCL11 (Eotaxin) activates [this gene product] [EMBRACE, Ramilowski2015, Wang; PMID 9364936]
6. CCL13 (C-C motif chemokine 13) activates [this gene product] [EMBRACE, KEGG, Ramilowski2015, Wang; PMID 9364936]
7. CCL19 (C-C motif chemokine 19) activates [this gene product] [CellCall, CellTalkDB, Cellinker, Fantom5, HPRD, InnateDB, KEGG, Ramilowski2015, Wang, connectomeDB2020, iTALK; PMID 10706668]
8. CCL21 (C-C motif chemokine 21) activates [this gene product] [CellCall, KEGG, Wang, connectomeDB2020; PMID 10706668]
9. CCL25 (C-C motif chemokine 25) activates [this gene product] [CellCall, CellTalkDB, Cellinker, EMBRACE, Fantom5, HPRD, KEGG, Ramilowski2015, Wang, connectomeDB2020, iTALK; PMID 10706668]
10. CCL8 (C-C motif chemokine 8) activates [this gene product] [EMBRACE, KEGG, Ramilowski2015, Wang; PMID 9364936]
11. CXCL13 (C-X-C motif chemokine 13) activates [this gene product] [CellCall, CellTalkDB, Cellinker, Fantom5, HPRD, Ramilowski2015, Wang, connectomeDB2020, iTALK; PMID 10706668]
12. Signalling regulators without a cited paper, each activates [this gene product]: ANXA1, CCL14, CCL15, CCL16, CCL17, CCL18, CCL20, CCL22, CCL23, CCL24, CCL26, CCL3, CCL3L1, CCL4, CCL4L1, CCL5, CX3CL1, CXCL1, CXCL10, CXCL11, CXCL14, CXCL16, CXCL2, CXCL3, CXCL5, CXCL6, CXCL8, CXCL9, GRK1, GRK2, GRK3, GRK4, GRK5, GRK6, GRK7, PF4, PF4V1, PPBP, XCL1, XCL2 [Wang]; ASRGL1, NAT10, PDLIM3 [KEGG, Kirouac2010]; CCL1 [KEGG, Wang]; CXCL12 [CellCall, Wang]; SCYL1 [KEGG]
13. FOXP3 (Forkhead box protein P3) regulates transcription of [this gene product] [HTRIdb; PMID 20554955]
14. Binding partners, no direction known: FYN [DOMINO, SPIKE; PMID 17474147]; NCK1 [DOMINO, SPIKE; PMID 17474147]; PRRC2A [HPRD, SPIKE; PMID 14667819, 16713569]; S100A10 [IntAct, Lit-BM-17; PMID 26941067]

Intercellular roles and location: cell surface, extracellular, intracellular, plasma membrane, plasma membrane transmembrane, receptor, transmembrane

Target: CCR10
Identifier: P46092
Protein name: C-C chemokine receptor type 10